Kinetic measurements of one enzymatic reaction
Homo sapiens: unspecific monooxygenase (EC 1.14.14.1).
  forward direction; rate law Michaelis-Menten; recombinant; pH 7.4, 37 °C; Vmax 0.1783 mol s^-1 mol^-1, Km(5-Methoxy-N,N-diisopropyltryptamine) 2.57e-06 M, concentration(5-Methoxy-N,N-diisopropyltryptamine) 1e-07 to 0.002 M, Vmax/Km(5-Methoxy-N,N-diisopropyltryptamine) 7.017e+04 M^-1 s^-1, concentration(unknown compound) 5e-09 to 1.25e-07 M
Rattus norvegicus: unspecific monooxygenase (EC 1.14.14.1).
  forward direction; rate law Michaelis-Menten; recombinant; pH 7.4, 37 °C; Vmax 0.4533 mol s^-1 mol^-1, concentration(5-Methoxy-N,N-diisopropyltryptamine) 1e-07 to 0.002 M, Vmax/Km(5-Methoxy-N,N-diisopropyltryptamine) 4.7e+04 M^-1 s^-1, Km(5-Methoxy-N,N-diisopropyltryptamine) 9.65e-06 M, concentration(unknown compound) 5e-09 to 1.25e-07 M
  forward direction; rate law Michaelis-Menten; pH 7.4, 37 °C; Km(5-Methoxy-N,N-diisopropyltryptamine) 1.46e-05 ± 6e-07 M, Vmax/Km(5-Methoxy-N,N-diisopropyltryptamine) 0.001593 ± 0.0001083 l g^-1 s^-1, Vmax 2.333e-08 ± 2.5e-09 mol s^-1 g^-1, concentration(5-Methoxy-N,N-diisopropyltryptamine) 1e-07 to 0.002 M, concentration(unknown compound) 0.05 mg/ml

Reaction: O2 + Reduced flavoprotein + 5-Methoxy-N,N-diisopropyltryptamine <-> H2O + Oxidized flavoprotein + 6-Hydroxy-5-methoxy-N,N-diisopropyltryptamine (SABIO-RK)